Pyridoxal 5'-phosphate biosynthesis in Francisella tularensis

Class: Cofactor biosynthesis

Member: Pyridoxal 5'-phosphate synthase subunit PdxS, gene pdxS, UniProt O69190, EC 4.3.3.6
  aldehydo-D-ribose 5-phosphate + D-glyceraldehyde 3-phosphate + L-glutamine = pyridoxal 5'-phosphate + L-glutamate + phosphate + 3 H2O + H(+) [RHEA:31507]
  Function: Catalyzes the formation of pyridoxal 5'-phosphate from ribose 5-phosphate (RBP), glyceraldehyde 3-phosphate (G3P) and ammonia. The ammonia is provided by the PdxT subunit. Can also use ribulose 5-phosphate and dihydroxyacetone phosphate as substrates, resulting from enzyme-catalyzed isomerization of RBP and G3P, respectively.
  Evidence for the pathway: by sequence model
